cholesterol biosynthesis III (via desmosterol)

Organism: Homo sapiens
Source: HumanCyc (Pathway Commons 12) PWY66-4

Steps in order:

Reaction 1: 2 (2E,6E)-farnesyl diphosphate → presqualene diphosphate + diphosphate
Inputs: 2 (2E,6E)-farnesyl diphosphate
Outputs: diphosphate + presqualene diphosphate
Location: cytosol
Enzyme or catalyst: SQS (FDFT1) [endoplasmic reticulum]; inhibited by zaragozic acid C (EC 2.5.1.-)
This is the first step in a two-step reaction. In this reaction, two molecules of farnesyl diphosphate condense to form the stable intermediate presqualene diphosphate (a cyclopropylcarbinyl diphosphate intermediate) (PMID 10896663, 7864626).
PMID: 10896663, 7864626
Leads to: step 2

Reaction 2: presqualene diphosphate + NAD(P)H + H+ → squalene + NAD(P)+ + diphosphate
Inputs: NAD(P)H + H+ + presqualene diphosphate
Outputs: diphosphate + squalene + NAD(P)+
Location: cytosol
Enzyme or catalyst: SQS (FDFT1) [endoplasmic reticulum]
This is the second step in a two-step reaction. In this reaction, presqualene diphosphate is rearranged and reduced with NADPH to form squalene (PMID 10896663, 7864626).
PMID: 10896663, 7864626
Leads to: step 3

Reaction 3: squalene + NADPH + oxygen + H+ → (3S)-2,3-epoxy-2,3-dihydrosqualene + NADP+ + H2O
Inputs: NADPH + O2 + H+ + squalene
Outputs: NADP+ + H2O + (3S)-2,3-epoxy-2,3-dihydrosqualene
Location: cytosol
Enzyme or catalyst: squalene monooxygenase (SQLE) [endoplasmic reticulum] | squalene monooxygenase (SQLE) [endoplasmic reticulum] with cofactor FAD; inhibited by tellurite; inhibited by selenite; inhibited by selenite; inhibited by tellurite (EC 1.14.13.132)
A truncated form of this enzyme lacking the first 110 amino acids was expressed in E. coli, purified and characterized. The Kcat for squalene was 1.1 pmol/min/pmol. The Km for FAD was 0.3 μM. IC50s for tellurite and selenite were 17 μM and 37 μM, respectively. The enzyme was dependent upon coupling with NADPH-cytochrome P450 reductase for reducing equivalents (PMID 10666321).
Where:
  (3S)-2,3-epoxy-2,3-dihydrosqualene = (S)-2,3-epoxysqualene
PMID: 10666321
Leads to: step 4

Reaction 4: (3S)-2,3-epoxy-2,3-dihydrosqualene = lanosterol
Inputs: (3S)-2,3-epoxy-2,3-dihydrosqualene
Outputs: lanosterol
Location: cytosol
Enzyme or catalyst: lanosterol synthase (LSS) [endoplasmic reticulum] (EC 5.4.99.7)
The IC50 for the inhibitor Ro 48-8071 was 8.0 nM for the recombinant enzyme and 6.5 nM for the human liver microsome activity. The KD for the recombinant enzyme was 140 nM (PMID 14766201).
PMID: 14766201
Leads to: step 5

Reaction 5: lanosterol + NADPH + oxygen + H+ → 14-hydroxylanosterol + NADP+ + H2O
Inputs: lanosterol + O2 + H+ + NADPH
Outputs: 14-hydroxylanosterol + H2O + NADP+
Location: cytosol
Enzyme or catalyst: CYPL1 (CYP51A1) [endoplasmic reticulum]; inhibited by miconazole; inhibited by miconazole; inhibited by ketoconazole; inhibited by ketoconazole
In the reaction shown here, the 14α methyl group is oxidized to an alcohol intermediate. This has been shown for the enzyme from rat liver (PMID 2614264).
PMID: 8399332
Leads to: step 6

Reaction 6: 14-hydroxylanosterol + NADPH + oxygen + H+ → 14-oxolanosterol + NADP+ + 2 H2O
Inputs: NADPH + O2 + 14-hydroxylanosterol + H+
Outputs: NADP+ + 14-oxolanosterol + 2 H2O
Location: cytosol
Enzyme or catalyst: CYPL1 (CYP51A1) [endoplasmic reticulum]
In this reaction, the alcohol intermediate is converted to an aldehyde. This has been shown for the enzyme from rat liver (PMID 2614264).
PMID: 2614264, 8399332
Leads to: step 7

Reaction 7: 14-oxolanosterol + NADPH + oxygen → 14-demethyllanosterol + formate + NADP+ + H2O
Inputs: NADPH + O2 + 14-oxolanosterol
Outputs: 14-demethyllanosterol + H2O + formate + NADP+
Location: cytosol
Enzyme or catalyst: CYPL1 (CYP51A1) [endoplasmic reticulum]
In rat liver microsomal preparations, the aldehyde intermediate is converted to a third, formyl ester intermediate (not shown), followed by decarbonylation with the release of formate (PMID 2007571).
PMID: 2007571, 8399332
Leads to: step 8

Reaction 8: 14-demethyllanosterol + NADPH + H+ → 4,4-dimethylzymosterol + NADP+
Inputs: NADPH + 14-demethyllanosterol + H+
Outputs: NADP+ + 4,4-dimethylzymosterol
Location: cytosol
Enzyme or catalyst: Delta(14)-sterol reductase (TM7SF2) [plasma membrane] | LMN2R (LBR) [nuclear inner membrane]; inhibited by 2,6-dimethyl-4-tridecyl-morpholine; inhibited by 2,6-dimethyl-4-tridecyl-morpholine; inhibited by cis-fenpropimorph; inhibited by cis-fenpropimorph (EC 1.3.1.70)
Cultured skin fibroblasts from a patient with HEM/Greenberg skeletal dysplasis had elevated levels of cholesta-8,14-dien-3β-ol, suggesting accumulation of this sterol ring dien and deficiency of Δ14-sterol reductase activity. Genetic analysis showed a mutation in the LBR gene, encoding the lamin B receptor, that resulted in a truncated protein. Functional complementation of the defect by transfection with control LBR cDNA was demonstrated (PMID 12618959). In addition, a human lamin B receptor cDNA complemented Δ14-sterol reductase deficient yeast strains that were defective in the yeast ERG24 gene product. Micromolar concentrations of fenpropimorph and tridemorph, inhibitors of sterol biosynthesis, inhibited the expressed activity (PMID 9630650).
Where:
  4,4-dimethylzymosterol = 14-demethyllanosterol
  cis-fenpropimorph = fenpropimorph
PMID: 9630650, 12618959
Leads to: step 9

Reaction 9: 4,4-dimethylzymosterol + NAD(P)H + oxygen + H+ → 4alpha-hydroxymethyl-4beta-methyl-5alpha-cholesta-8,24-dien-3beta-ol + NAD(P)+ + H2O
Inputs: NAD(P)H + O2 + H+ + 4,4-dimethylzymosterol
Outputs: 4alpha-hydroxymethyl-4beta-methyl-5alpha-cholesta-8,24-dien-3beta-ol + H2O + NAD(P)+
Location: cytosol
Enzyme or catalyst: C-4 methyl sterol oxidase (MSMO1) [plasma membrane]
This reaction involves formation of an alcohol intermediate from the first C4 methyl group. It has been shown for the enzyme from rat liver (PMID 240818).
Where:
  4alpha-hydroxymethyl-4beta-methyl-5alpha-cholesta-8,24-dien-3beta-ol = 4alpha-hydroxymethyl-4beta-methylzymosterol
PMID: 240818, 12668600, 8663358
Leads to: step 10

Reaction 10: 4alpha-hydroxymethyl-4beta-methyl-5alpha-cholesta-8,24-dien-3beta-ol + NAD(P)H + oxygen + H+ → 4alpha-formyl-4beta-methyl-5alpha-cholesta-8,24-dien-3beta-ol + NAD(P)+ + 2 H2O
Inputs: 4alpha-hydroxymethyl-4beta-methyl-5alpha-cholesta-8,24-dien-3beta-ol + O2 + H+ + NAD(P)H
Outputs: 2 H2O + NAD(P)+ + 4alpha-formyl-4beta-methyl-5alpha-cholesta-8,24-dien-3beta-ol
Location: cytosol
Enzyme or catalyst: C-4 methyl sterol oxidase (MSMO1) [plasma membrane]
This reaction involves conversion of the alcohol intermediate of the first C4 methyl group to an aldehyde intermediate. It has been shown for the enzyme from rat liver (PMID 240818).
Where:
  4alpha-formyl-4beta-methyl-5alpha-cholesta-8,24-dien-3beta-ol = 4beta-methylzymosterol-4-carbaldehyde
PMID: 240818, 12668600, 8663358
Leads to: step 15, step 11

Reaction 11: 4alpha-formyl-4beta-methyl-5alpha-cholesta-8,24-dien-3beta-ol + NAD(P)H + oxygen → 4alpha-carboxy-4beta-methyl-5alpha-cholesta-8,24-dien-3beta-ol + NAD(P)+ + H2O
Inputs: NAD(P)H + O2 + 4alpha-formyl-4beta-methyl-5alpha-cholesta-8,24-dien-3beta-ol
Outputs: 4alpha-carboxy-4beta-methyl-5alpha-cholesta-8,24-dien-3beta-ol + H2O + NAD(P)+
Location: cytosol
Enzyme or catalyst: C-4 methyl sterol oxidase (MSMO1) [plasma membrane]
This reaction involves conversion of the aldehyde intermediate of the first C4 methyl group to a carboxylate intermediate. It has been shown for the enzyme from rat liver (PMID 240818).
Where:
  4alpha-carboxy-4beta-methyl-5alpha-cholesta-8,24-dien-3beta-ol = 4beta-methylzymosterol-4alpha-carboxylic acid
PMID: 240818, 12668600, 8663358
Leads to: step 12

Reaction 12: 4alpha-carboxy-4beta-methyl-5alpha-cholesta-8,24-dien-3beta-ol + NAD(P)+ → 3-keto-4-methylzymosterol + CO2 + NAD(P)H
Inputs: 4alpha-carboxy-4beta-methyl-5alpha-cholesta-8,24-dien-3beta-ol + NAD(P)+
Outputs: NAD(P)H + 3-keto-4-methylzymosterol + CO2
Location: cytosol
Enzyme or catalyst: H105e3 (NSDHL) (EC 1.1.1.170)
This decarboxylation reaction removes the first C4 methyl group. Mutations in the gene encoding this enzyme cause CHILD syndrome (congenital hemidysplasia with ichthyosiform nevus and limb defects) (PMID 10710235).
Where:
  3-keto-4-methylzymosterol = 3-dehydro-4-methylzymosterol
PMID: 10710235
Leads to: step 13

Reaction 13: 3-keto-4-methylzymosterol + NADPH + H+ → 4alpha-methyl-zymosterol + NADP+
Inputs: NADPH + 3-keto-4-methylzymosterol + H+
Outputs: NADP+ + 4alpha-methyl-zymosterol
Location: cytosol
Enzyme or catalyst: 3-keto-steroid reductase (HSD17B7) [endoplasmic reticulum membrane] (EC 1.1.1.270)
A recombinant human GST-fusion protein was shown to convert the 3-ketosteroid substrate zymosterone, to zymosterol (PMID 12829805). In this reaction, the first C3 ketone intermediate is reduced to an alcohol.
PMID: 12829805
Leads to: step 14

Reaction 14: 4alpha-methyl-zymosterol + NAD(P)H + oxygen + H+ → 4alpha-hydroxymethyl-5alpha-cholesta-8,24-dien-3beta-ol + NAD(P)+ + H2O
Inputs: NAD(P)H + O2 + H+ + 4alpha-methyl-zymosterol
Outputs: H2O + 4alpha-hydroxymethyl-5alpha-cholesta-8,24-dien-3beta-ol + NAD(P)+
Location: cytosol
Enzyme or catalyst: C-4 methyl sterol oxidase (MSMO1) [plasma membrane]
This reaction involves formation of an alcohol intermediate from the second C4 methyl group. It has been shown for the enzyme from rat liver (PMID 240818).
Where:
  4alpha-hydroxymethyl-5alpha-cholesta-8,24-dien-3beta-ol = zymosterol intermediate 1a
PMID: 240818, 12668600, 8663358
Leads to: step 15

Reaction 15: 4alpha-hydroxymethyl-5alpha-cholesta-8,24-dien-3beta-ol + NAD(P)H + oxygen + H+ → 4alpha-formyl-5alpha-cholesta-8,24-dien-3beta-ol + NAD(P)+ + 2 H2O
Inputs: NAD(P)H + O2 + H+ + 4alpha-hydroxymethyl-5alpha-cholesta-8,24-dien-3beta-ol
Outputs: 2 H2O + NAD(P)+ + 4alpha-formyl-5alpha-cholesta-8,24-dien-3beta-ol
Location: cytosol
Enzyme or catalyst: C-4 methyl sterol oxidase (MSMO1) [plasma membrane]
This reaction involves conversion of the alcohol intermediate of the second C4 methyl group to an aldehyde intermediate. It has been shown for the enzyme from rat liver (PMID 240818).
Where:
  4alpha-formyl-5alpha-cholesta-8,24-dien-3beta-ol = zymosterol intermediate 1b
PMID: 240818, 12668600, 8663358
Leads to: step 16

Reaction 16: 4alpha-formyl-5alpha-cholesta-8,24-dien-3beta-ol + NAD(P)H + oxygen → 4alpha-carboxy-5alpha-cholesta-8,24-dien-3beta-ol + NAD(P)+ + H2O
Inputs: NAD(P)H + O2 + 4alpha-formyl-5alpha-cholesta-8,24-dien-3beta-ol
Outputs: 4alpha-carboxy-5alpha-cholesta-8,24-dien-3beta-ol + H2O + NAD(P)+
Location: cytosol
Enzyme or catalyst: C-4 methyl sterol oxidase (MSMO1) [plasma membrane]
This reaction involves conversion of the aldehyde intermediate of the second C4 methyl group to a carboxylate intermediate. It has been shown for the enzyme from rat liver (PMID 240818).
Where:
  4alpha-carboxy-5alpha-cholesta-8,24-dien-3beta-ol = 4-carboxyzymosterol(1-)
PMID: 240818, 12668600, 8663358
Leads to: step 17

Reaction 17: 4alpha-carboxy-5alpha-cholesta-8,24-dien-3beta-ol + NAD(P)+ → 5alpha-cholesta-8,24-dien-3-one + CO2 + NAD(P)H
Inputs: 4alpha-carboxy-5alpha-cholesta-8,24-dien-3beta-ol + NAD(P)+
Outputs: NAD(P)H + 5alpha-cholesta-8,24-dien-3-one + CO2
Location: cytosol
Enzyme or catalyst: H105e3 (NSDHL) (EC 1.1.1.170)
This decarboxylation reaction removes the second C4 methyl group.
Where:
  5alpha-cholesta-8,24-dien-3-one = zymosterol intermediate 2
PMID: 10710235
Leads to: step 18

Reaction 18: 5alpha-cholesta-8,24-dien-3-one + NADPH + H+ → zymosterol + NADP+
Inputs: NADPH + 5alpha-cholesta-8,24-dien-3-one + H+
Outputs: NADP+ + zymosterol
Location: cytosol
Enzyme or catalyst: 3-keto-steroid reductase (HSD17B7) [endoplasmic reticulum membrane] (EC 1.1.1.270)
In this reaction, the second C3 ketone intermediate is reduced to an alcohol.
PMID: 12829805
Leads to: step 19

Reaction 19: zymosterol → 5alpha-cholesta-7,24-dien-3beta-ol
Inputs: zymosterol
Outputs: 5alpha-cholesta-7,24-dien-3beta-ol
Location: cytosol
Enzyme or catalyst: 3-beta-hydroxysteroid-delta8-delta7-isomerase; inhibited by tamoxifen; inhibited by 25-azacholesterol; inhibited by 2,6-dimethyl-4-tridecyl-morpholine; inhibited by 25-azacholesterol; inhibited by tamoxifen; inhibited by emopamil; inhibited by emopamil; inhibited by 2,6-dimethyl-4-tridecyl-morpholine (EC 5.3.3.5)
Where:
  3-beta-hydroxysteroid-delta8-delta7-isomerase = complex of 4 3-beta-hydroxysteroid-delta8-delta7-isomerase monomer (EBP)
PMID: 10391219, 12133002, 9894009
Leads to: step 20

Reaction 20: 5alpha-cholesta-7,24-dien-3beta-ol + NAD(P)H + oxygen + H+ → 7-dehydrodesmosterol + NAD(P)+ + 2 H2O
Inputs: NAD(P)H + 5alpha-cholesta-7,24-dien-3beta-ol + O2 + H+
Outputs: 7-dehydrodesmosterol + 2 H2O + NAD(P)+
Location: cytosol
Enzyme or catalyst: lathosterol oxidase (SC5D) [endoplasmic reticulum membrane] (EC 1.14.21.6)
PMID: 9291139, 11969204
Leads to: step 21

Reaction 21: 7-dehydrodesmosterol + NADPH + H+ → desmosterol + NADP+
Inputs: NADPH + 7-dehydrodesmosterol + H+
Outputs: NADP+ + desmosterol
Location: cytosol
Enzyme or catalyst: delta 7-sterol reductase (DHCR7) [endoplasmic reticulum membrane] (EC 1.3.1.21)
PMID: 9291139, 11969204
Leads to: step 22

Reaction 22: desmosterol + NADPH + H+ → cholesterol + NADP+
Inputs: NADPH + desmosterol + H+
Outputs: NADP+ + cholesterol
Location: cytosol
Enzyme or catalyst: 24-dehydrocholesterol reductase (DHCR24) [endoplasmic reticulum membrane] (EC 1.3.1.72)
PMID: 11519011

Participating genes (13): CYP51A1, DHCR24, DHCR7, EBP, FDFT1, HSD17B7, LBR, LSS, MSMO1, NSDHL, SC5D, SQLE, TM7SF2